L-histidine biosynthesis in Yersinia pestis

Class: Amino-acid biosynthesis

Sub-pathway: L-histidine from 5-phospho-alpha-D-ribose 1-diphosphate
Step 1 of 9: ATP phosphoribosyltransferase, gene hisG (YPO1549), UniProt Q8ZFX4, EC 2.4.2.17
  1-(5-phospho-beta-D-ribosyl)-ATP + diphosphate = 5-phospho-alpha-D-ribose 1-diphosphate + ATP [RHEA:18473]
  Cofactors: Mg(2+)
  Regulation: Feedback inhibited by histidine.
  Location: Cytoplasm
  Function: Catalyzes the condensation of ATP and 5-phosphoribose 1-diphosphate to form N'-(5'-phosphoribosyl)-ATP (PR-ATP). Has a crucial role in the pathway because the rate of histidine biosynthesis seems to be controlled primarily by regulation of HisG enzymatic activity.
  Evidence for the pathway: by sequence model
Step 2 of 9: Histidine biosynthesis bifunctional protein HisIE, gene hisI (YPO1542), UniProt Q8ZFY1, EC 3.5.4.19, 3.6.1.31
  1-(5-phospho-beta-D-ribosyl)-ATP + H2O = 1-(5-phospho-beta-D-ribosyl)-5'-AMP + diphosphate + H(+) [RHEA:22828]
  1-(5-phospho-beta-D-ribosyl)-5'-AMP + H2O = 1-(5-phospho-beta-D-ribosyl)-5-[(5-phospho-beta-D-ribosylamino)methylideneamino]imidazole-4-carboxamide [RHEA:20049]
  Location: Cytoplasm
Step 3 of 9: Histidine biosynthesis bifunctional protein HisIE, gene hisI (YPO1542), UniProt Q8ZFY1, EC 3.5.4.19, 3.6.1.31
  1-(5-phospho-beta-D-ribosyl)-ATP + H2O = 1-(5-phospho-beta-D-ribosyl)-5'-AMP + diphosphate + H(+) [RHEA:22828]
  1-(5-phospho-beta-D-ribosyl)-5'-AMP + H2O = 1-(5-phospho-beta-D-ribosyl)-5-[(5-phospho-beta-D-ribosylamino)methylideneamino]imidazole-4-carboxamide [RHEA:20049]
  Location: Cytoplasm
Step 4 of 9: 1-(5-phosphoribosyl)-5-[(5-phosphoribosylamino)methylideneamino] imidazole-4-carboxamide isomerase, gene hisA (YPO1544), UniProt Q8ZFX9, EC 5.3.1.16
  1-(5-phospho-beta-D-ribosyl)-5-[(5-phospho-beta-D-ribosylamino)methylideneamino]imidazole-4-carboxamide = 5-[(5-phospho-1-deoxy-D-ribulos-1-ylimino)methylamino]-1-(5-phospho-beta-D-ribosyl)imidazole-4-carboxamide [RHEA:15469]
  Location: Cytoplasm
Step 5 of 9: Imidazole glycerol phosphate synthase subunit HisF, gene hisF (YPO1543), UniProt Q8ZFY0, EC 4.3.2.10
  5-[(5-phospho-1-deoxy-D-ribulos-1-ylimino)methylamino]-1-(5-phospho-beta-D-ribosyl)imidazole-4-carboxamide + L-glutamine = D-erythro-1-(imidazol-4-yl)glycerol 3-phosphate + 5-amino-1-(5-phospho-beta-D-ribosyl)imidazole-4-carboxamide + L-glutamate + H(+) [RHEA:24793]
  Location: Cytoplasm
  Function: IGPS catalyzes the conversion of PRFAR and glutamine to IGP, AICAR and glutamate. The HisF subunit catalyzes the cyclization activity that produces IGP and AICAR from PRFAR using the ammonia provided by the HisH subunit (By similarity).
Step 5 of 9: Imidazole glycerol phosphate synthase subunit HisH, gene hisH (YPO1545), UniProt Q8ZFX8, EC 4.3.2.10, 3.5.1.2
  5-[(5-phospho-1-deoxy-D-ribulos-1-ylimino)methylamino]-1-(5-phospho-beta-D-ribosyl)imidazole-4-carboxamide + L-glutamine = D-erythro-1-(imidazol-4-yl)glycerol 3-phosphate + 5-amino-1-(5-phospho-beta-D-ribosyl)imidazole-4-carboxamide + L-glutamate + H(+) [RHEA:24793]
  L-glutamine + H2O = L-glutamate + NH4(+) [RHEA:15889]
  Location: Cytoplasm
  Evidence for the pathway: by sequence model
Step 6 of 9: Histidine biosynthesis bifunctional protein HisB, gene hisB (YPO1546), UniProt Q8ZFX7, EC 3.1.3.15, 4.2.1.19
  D-erythro-1-(imidazol-4-yl)glycerol 3-phosphate = 3-(imidazol-4-yl)-2-oxopropyl phosphate + H2O [RHEA:11040]
  L-histidinol phosphate + H2O = L-histidinol + phosphate [RHEA:14465]
  Cofactors: Mg(2+), Zn(2+)
  Location: Cytoplasm
  Evidence for the pathway: by sequence model
Step 7 of 9: Histidinol-phosphate aminotransferase, gene hisC (YPO1547), UniProt Q8ZFX6, EC 2.6.1.9
  L-histidinol phosphate + 2-oxoglutarate = 3-(imidazol-4-yl)-2-oxopropyl phosphate + L-glutamate [RHEA:23744]
  Cofactors: pyridoxal 5'-phosphate
  Evidence for the pathway: by sequence model
Step 8 of 9: Histidine biosynthesis bifunctional protein HisB, gene hisB (YPO1546), UniProt Q8ZFX7, EC 3.1.3.15, 4.2.1.19
  D-erythro-1-(imidazol-4-yl)glycerol 3-phosphate = 3-(imidazol-4-yl)-2-oxopropyl phosphate + H2O [RHEA:11040]
  L-histidinol phosphate + H2O = L-histidinol + phosphate [RHEA:14465]
  Cofactors: Mg(2+), Zn(2+)
  Location: Cytoplasm
  Evidence for the pathway: by sequence model
Step 9 of 9: Histidinol dehydrogenase, gene hisD (YPO1548), UniProt Q8ZFX5, EC 1.1.1.23
  L-histidinol + 2 NAD(+) + H2O = L-histidine + 2 NADH + 3 H(+) [RHEA:20641]
  Cofactors: Zn(2+)
  Evidence for the pathway: by sequence model
